Reaction: alpha-D-ribofuranose 5-phosphate + 3-amino-3-deoxy-D-fructose 6-phosphate = H(+) + Iminoerythrose 4-phosphate + D-sedoheptulose 7-phosphate
Mass and charge balanced.

The same reaction in each source database:
- KEGG: Aminofructose 6-phosphate + D-Ribose 5-phosphate <=> Iminoerythrose 4-phosphate + Sedoheptulose 7-phosphate
- ModelSEED: ribose-5-phosphate + Aminofructose 6-phosphate = Sedoheptulose7-phosphate + Iminoerythrose 4-phosphate
- ModelSEED: Aminofructose 6-phosphate + alpha-D-Ribose 5-phosphate = Sedoheptulose7-phosphate + Iminoerythrose 4-phosphate

Names: sedoheptulose-7-phosphate:D-glyceraldehyde-3-phosphate glycolaldehydetransferase; 1-deoxy-1-imino-D-erythrose 4-phosphate synthase; R06590; sedoheptulose-7-phosphate:D-glyceraldehyde-3-phosphate; RXN-9583.d; transketolase
EC numbers: 2.2.1.1 (transketolase)
Source identifiers: KEGG R06590, ModelSEED rxn04443, ModelSEED rxn15630, ModelSEED rxn38499
MetaNetX MNXR143581
